Reaction: S-Adenosyl-L-methionine + Nicotinamide <-> S-Adenosyl-L-homocysteine + 1-Methylnicotinamide (SABIO-RK)